Organism: Homo sapiens

Ligands in cell-cell communication lists:
- CD47 (Leukocyte surface antigen CD47): listed by ConnectomeDB2025, HPMR (via LIANA); most lists have ligand and receptor the other way round; PMID 32948210
- FGF2 (Fibroblast growth factor 2): listed by Cellinker (via LIANA)
- SLC7A5 (Large neutral amino acids transporter small subunit 1): listed by Cellinker (via LIANA)

Receptor: THBS1
Protein name: Thrombospondin-1